# 1-deoxy-D-xylulose 5-phosphate reductoisomerase (gene DXR, UniProt A7H0K4, HMDBP12195); also called DXP reductoisomerase, 1-deoxyxylulose-5-phosphate reductoisomerase, 2-C-methyl-D-erythritol 4-phosphate synthase

Organism: Campylobacter curvus 525.92
EC: 1.1.1.267
Specific function: Catalyzes the NADP-dependent rearrangement and reduction of 1-deoxy-D-xylulose-5-phosphate (DXP) to 2-C-methyl-D-erythritol 4-phosphate (MEP).
Domains: DXP_redisom_C (PF08436), DXP_reductoisom (PF02670), DXPR_C (PF13288)

## Associated metabolites
2-C-Methyl-D-erythritol

## Pathways
Biosynthesis of secondary metabolites (map01110); isopentenyl diphosphate biosynthesis via DXP pathway; Terpenoid backbone biosynthesis (map00900)

## Gene Ontology
Biological process: terpenoid biosynthetic process; isopentenyl diphosphate biosynthetic process, methylerythritol 4-phosphate pathway
Molecular function: metal ion binding; NADPH binding; 1-deoxy-D-xylulose-5-phosphate reductoisomerase activity